Organism: Leptospira borgpetersenii serovar Hardjo-bovis (strain JB197)

Sub-pathway: heme O from protoheme
Step 1 of 1: Protoheme IX farnesyltransferase, gene ctaB (LBJ_2799), UniProt Q04PG4, EC 2.5.1.141
  heme b + (2E,6E)-farnesyl diphosphate + H2O = Fe(II)-heme o + diphosphate [RHEA:28070]
  Location: Cell inner membrane; Multi-pass membrane protein
  Function: Converts heme B (protoheme IX) to heme O by substitution of the vinyl group on carbon 2 of heme B porphyrin ring with a hydroxyethyl farnesyl side group.
  Evidence for the pathway: by sequence model

Pathway: heme O biosynthesis (porphyrin-containing compound metabolism) in Leptospira borgpetersenii serovar Hardjo-bovis (strain JB197).
